2,5-Diketocamphane (cpd01943) in ModelSEED biochemistry

formula C10H14O2, charge 0, mass 166.0; SMILES CC1(C)[C@H]2CC(=O)[C@]1(C)CC2=O; InChIKey UDIUFGIXIGLRSM-WKEGUHRASA-N

Synonyms: (+)-Bornane-2,5-dione; (+)-bornane-2,5-dione; (1R)-bornane-2,5-dione; (1R,4R)-bornane-2,5-dione; (1R,4R)-1,7,7-trimethylbicyclo[2.2.1]heptane-2,5-dione; 1,7,7-trimethylbicyclo[2.2.1]heptane-2,5-dione; 2,5-dioxocamphane; bornane-2,5-dione

KEGG C03037; MetaCyc CPD-864; ChEBI 15392

Formed in:
- NAD + (+)-exo-5-Hydroxycamphor <=> NADH + H+ + 2,5-Diketocamphane (rxn20738, EC 1.1.1.-, 1.1.1.1)
Consumed in:
- O2 + 2,5-Diketocamphane + Reduced rubredoxin <=> H2O + 5-Oxo-1,2-campholide + Oxidized rubredoxin (rxn06589, EC 1.14.15.2)
- O2 + 2 H+ + 2,5-Diketocamphane + Reduced-Rubredoxins <=> H2O + 5-Oxo-1,2-campholide + Oxidized-Rubredoxins (rxn19250, EC 1.14.15.2)
- NADH + O2 + H+ + 2,5-Diketocamphane => H2O + NAD + 5-Oxo-1,2-campholide (rxn20739, EC 1.14.13.-, 1.14.13.162)
- O2 + FMNH2 + 2,5-Diketocamphane => H2O + FMN + 5-Oxo-1,2-campholide (rxn43043, EC 1.14.14.108)